Reaction: H2O + p-Nitrophenol alpha-D-glucopyranoside <-> alpha-D-Glucose + p-Nitrophenol (SABIO-RK)

Bacteroides ovatus: alpha-D-xyloside xylohydrolase (EC 3.2.1.177), BACOVA_02646 (A7LXT0). Source: A discrete genetic locus confers xyloglucan metabolism in select human gut Bacteroidetes (PMID 24463512).
  - p-Nitrophenol alpha-D-glucopyranoside + H2O => alpha-D-Glucose + p-Nitrophenol; rate law Michaelis-Menten; recombinant; pH 6, 37 °C; concentration(unknown compound) 2e-07 to 2e-06 M, Km(p-Nitrophenol alpha-D-glucopyranoside) 0.0318 ± 0.0051 M, kcat/Km(p-Nitrophenol alpha-D-glucopyranoside) 2.2 M^-1 s^-1, kcat 0.071 ± 0.015 s^-1, concentration(p-Nitrophenol alpha-D-glucopyranoside) 0 to 0.016 M
Erwinia rhapontici: alpha-glucosidase (EC 3.2.1.20), palH (Q9AI65). Source: Evolution and biochemistry of family 4 glycosidases: implications for assigning enzyme function in sequence annotations (PMID 19625389).
  - p-Nitrophenol alpha-D-glucopyranoside + H2O => alpha-D-Glucose + p-Nitrophenol; cofactor Mn2+, 1,4-Dithiothreitol, NAD+; rate law Michaelis-Menten; recombinant; pH 7.5, 25 °C; concentration(p-Nitrophenol alpha-D-glucopyranoside) 0 to 0.02 M, Km(p-Nitrophenol alpha-D-glucopyranoside) 0.00018 ± 2e-05 M, concentration(NAD+) 0.001 M, concentration(Mn2+) 0.001 M, Vmax 0.0001002 ± 0.001167 mol s^-1 g^-1, concentration(1,4-Dithiothreitol) 0.005 M
  - H2O + p-Nitrophenol alpha-D-glucopyranoside => alpha-D-Glucose + p-Nitrophenol; cofactor NAD+, 1,4-Dithiothreitol, Mn2+; rate law Michaelis-Menten; recombinant; pH 7.5, 25 °C; Km(NAD+) 0.000104 ± 6.8e-06 M, concentration(unknown compound) 0.046 mg/ml, Vmax 0.0001002 ± 0.001167 mol s^-1 g^-1, concentration(p-Nitrophenol alpha-D-glucopyranoside) 0.0005 M, concentration(Mn2+) 0.001 M, concentration(1,4-Dithiothreitol) 0.005 M
  - H2O + p-Nitrophenol alpha-D-glucopyranoside => p-Nitrophenol + alpha-D-Glucose; cofactor 1,4-Dithiothreitol, NAD+, Mn2+; rate law Michaelis-Menten; recombinant; pH 7.5, 25 °C; Vmax 0.0001002 ± 0.001167 mol s^-1 g^-1, Km(Mn2+) 4.72e-05 ± 1.14e-05 M, concentration(p-Nitrophenol alpha-D-glucopyranoside) 0.0005 M, concentration(unknown compound) 0.046 mg/ml, concentration(NAD+) 0.001 M, concentration(1,4-Dithiothreitol) 0.005 M
Escherichia coli: Hydrolysing O-glycosyl compounds (EC 3.2.1), yicI (P31434). Source: Mechanistic and structural analysis of a family 31 alpha-glycosidase and its glycosyl-enzyme intermediate (PMID 15501829).
  - H2O + p-Nitrophenol alpha-D-glucopyranoside => p-Nitrophenol + alpha-D-Glucose; rate law Reversible Michaelis-Menten; pH 7, 37 °C; kcat/Km(p-Nitrophenol alpha-D-glucopyranoside) 6 M^-1 s^-1, kcat 0.046 ± 0.001 s^-1, Km(p-Nitrophenol alpha-D-glucopyranoside) 0.0077 ± 0.0004 M